Representation of the important miRNAs that effectively regulate the Notch signaling pathway in glioblastoma
Progress in Glioma Stem Cell Research. Vanajothi Ramar, et al. Cancers (Basel). 2024 Jan;16(1). PMC10778204, F2

Representation of the important miRNAs that effectively regulate the Notch signaling pathway in glioblastoma. Red miRNAs are downregulated, and cyan ones are upregulated

Text mining of the figure suggests these Homo sapiens genes: NOTCH1, NOTCH2, UVRAG, DLL3
